St3gal5 (Lactosylceramide alpha-2,3-sialyltransferase, O88829), Mus musculus

Lipid metabolism enzyme curated in SwissLipids (SLP:000000759). Curated reactions: 1.

- CMP-N-acetyl-beta-neuraminate + Lactosyl ceramide (d18:1(4E)) => H+ + Ganglioside GM3 (d18:1) + CMP(2-) [RHEA:18418]